MNXR159981: O antigen group O:48 flippase

Reaction: Cytoplasmic O antigen group O:48 repeat unit on undecaprenyl diphosphate carrier [side 1] = Cytoplasmic O antigen group O:48 repeat unit on undecaprenyl diphosphate carrier [side 2]
Mass and charge balanced. Transport between compartments.
Compounds:
- Cytoplasmic O antigen group O:48 repeat unit on undecaprenyl diphosphate carrier (MNXM1094395; biggM:udcpdpgalnac_a1_3_fucnam_a2_3_neu5acOac)

The same reaction in each source database:
- BiGG OA48F (O antigen group O:48 flippase): Cytoplasmic O antigen group O:48 repeat unit on undecaprenyl diphosphate carrier [periplasm] = Cytoplasmic O antigen group O:48 repeat unit on undecaprenyl diphosphate carrier [cytosol]
